GCH1 (Homo sapiens): relations recorded in KEGG
Pathway Commons derived these pairs by rule from the database's reactions. Any PMIDs belong to those reactions, and may not test the pair.

GCH1 catalyses a step that follows the step catalysed by CA1 [PMID 120192, 234739, 1554744, 2169869, 2500984, 3080418 and 16 more].